MNXR110416: reaction in the MetaNetX namespace

Reaction: NADP(+) (MNXM5) + 18-Carbamoyl-9-hydroxy-3,5,7,11,13,15,17-octaoxo-octadecanoyl-[acp] (MNXM8351) = NADPH (MNXM738702) + 18-Carbamoyl-3,5,7,9,11,13,15,17-octaoxo-octadecanoyl-[acp] (MNXM7594)
Not balanced or not checked.
EC numbers: 1.1.1.-

The same reaction in each source database:
- KEGG R06642: 18-Carbamoyl-3,5,7,9,11,13,15,17-octaoxooctadecanoyl-[acp] + NADPH + H+ <=> C-9 Reduced nonaketamide + NADP+
- ModelSEED rxn39742: NADPH + H+ + 18-Carbamoyl-3,5,7,9,11,13,15,17-octaoxo-octadecanoyl-[acp] = NADP + 18-Carbamoyl-9-hydroxy-3,5,7,11,13,15,17-octaoxo-octadecanoyl-[acp]
